# probable transcriptional regulator (PA0564)

Organism: Pseudomonas aeruginosa PAO1
Location: Cytoplasmic
General function: regulation of transcription, DNA-templated
Specific function: sequence-specific DNA binding transcription factor activity, sequence-specific DNA binding, DNA binding

## Gene Ontology
Function: sequence-specific DNA binding transcription factor activity; sequence-specific DNA binding; DNA binding
Process: regulation of transcription, DNA-templated